5-methyltetrahydrofolic acid (Homo sapiens): relations recorded in Recon X
These relations were computed from reaction records, so a cited paper may support only one of the underlying steps.

5-methyltetrahydrofolic acid is produced from (6R)-5,10-methylenetetrahydrofolate(2-) [PMID 1119805, 2383427].
5-methyltetrahydrofolic acid is used to produce (6R)-5,10-methylenetetrahydrofolate(2-) [PMID 1119805, 2383427, 3735413]; (6S)-5,6,7,8-tetrahydrofolate(2-) [PMID 8968736, 9013615]; 5,6,7,8-tetrahydrobiopterin [PMID 3735413]; L-methionine [PMID 8968736, 9013615]; selenomethionine.
5-methyltetrahydrofolic acid reacts with 6,7-dihydrobiopterin [PMID 3735413]; L-homocysteine [PMID 8968736, 9013615]; Se-methylselenocysteine.